Caption: Synthesis pathway and reaction mechanism for the fused isoquinoline derivatives 7a,b.
Paper: Synthesis and Biological Screening of New Cyano-Substituted Pyrrole Fused (Iso)Quinoline Derivatives. Maria Cristina Al-Matarneh, et al. Molecules. 2021 Apr;26(7):2066. PMC8038376, S4
Pathway figure: Synthesis and Biological Screening of New Cyano-Substituted Pyrrole Fused (Iso)Quinoline Derivatives
